Ortholog: cysteine dioxygenase
KEGG ortholog K00456
Symbol: CDO1
EC: 1.13.11.20

Reactions catalysed:
  L-Cysteine + Oxygen <=> 3-Sulfino-L-alanine (R00893)

Pathways:
  Cysteine and methionine metabolism (map00270)
  Taurine and hypotaurine metabolism (map00430)
  Metabolic pathways (map01100)

Functional classification:
  Enzymes > 1. Oxidoreductases > 1.13  Acting on single donors with incorporation of molecular oxygen (oxygenases) > 1.13.11  With incorporation of two atoms of oxygen > 1.13.11.20  cysteine dioxygenase

Genes in model organisms:
  Homo sapiens (human): CDO1
  Mus musculus (house mouse): Cdo1
  Drosophila melanogaster (fruit fly): CG5493
  Caenorhabditis elegans (nematode): cdo-1
  Bacillus subtilis subsp. subtilis 168: cdoA
  Rattus norvegicus (rat): Cdo1
  Danio rerio (zebrafish): cdo1

Cross-references:
  GO: 0017172

References:
  Tsuboyama-Kasaoka N et al. Human cysteine dioxygenase gene: structural organization, tissue-specific expression and downregulation by phorbol 12-myristate 13-acetate. Biosci Biotechnol Biochem 63:1017-24 (1999) doi:10.1271/bbb.63.1017
  Dominy JE Jr et al. Identification and characterization of bacterial cysteine dioxygenases: a new route of cysteine degradation for eubacteria. J Bacteriol 188:5561-9 (2006) doi:10.1128/JB.00291-06
